SNORD111 (Homo sapiens): relations recorded in Comparative Toxicogenomics Database

SNORD111 is affected by valproic acid [PMID 29154799]; versicolorin A [PMID 32106047].